pou3f2b (ZFIN:ZDB-GENE-980526-370)
Organism: Danio rerio
Type: Gene Ontology causal activity model

Annotated activities:
- pou3f2b acts causally upstream of or within endothelial cell development [mutant phenotype: PMID 28323620]